Conversion of Succinate to Propanoate (SMP0002070, PW002058)

Organism: Escherichia coli
Category: Metabolite Pathway / Metabolic

Summary:
The enzymes involved in the decarboxylation of succinate to propionate are encoded in the Escherichia coli operon. A CoA transferase reaction is catalyzed by YgfH with succinyl CoA and propionyl CoA donating and succinate and propionate accepting. Sbm, sleeping beauty mutase or methylmalonyl-CoA mutase, is an apoenzyme that is activated by binding of adenosylcobalamin. Sbm catalyzes the methylmalonyl CoA mutase reaction. The metabolic function if this pathway is still unknown.

Steps:
1. Hydrogen Ion + R-Methylmalonyl-CoA => Carbon dioxide + Propionyl-CoA; enzyme: methylmalonyl-CoA decarboxylase (scpB)
2. Succinic acid + Propionyl-CoA <=> Succinyl-CoA + Propionic acid; enzyme: Uncharacterized protein ygfH (scpC)
3. Succinyl-CoA <=> R-Methylmalonyl-CoA; enzyme: methylmalonyl-CoA mutase (scpA)

Proteins:
Methylmalonyl-CoA decarboxylase (scpB, P52045); Uncharacterized protein ygfH (scpC, P52043); Protein sbm (scpA, P27253)

Metabolites:
Carbon dioxide; Hydrogen Ion; Propionic acid; Propionyl-CoA; R-Methylmalonyl-CoA; Succinic acid; Succinyl-CoA

References:
PMID 10769118, PMID 10769117, PMID 18950999, PMID 1355087, PMID 9278503, PMID 16738553